Cytoscape diagram of the functional interaction network representing proteins modulation in Pt1 interstitial fluid
Characterization of Breast Cancer Interstitial Fluids by TmT Labeling, LTQ-Orbitrap Velos Mass Spectrometry and Pathway Analysis. Raso Cinzia, et al. J Proteome Res. ;11(6):3199-3210. PMC3562392, F3

Cytoscape diagram of the functional interaction network representing proteins modulation in Pt1 interstitial fluid. The network was edited in order to get an effective visualization of the fold-change of each protein/node. In particular, we have used different colors for up- and down-regulated proteins, displayed in red and green, respectively, whereas the node size was made proportional to the fold-change of the corresponding modulated protein. Red circles represent up-regulated proteins in the pathological samples; green circles, up-regulated proteins in the healthy samples; red triangles, singleton proteins identified in the pathological samples; green triangles, singleton proteins identified in the healthy samples.

Possible Homo sapiens genes, matched automatically to the figure's text: MYO1C, LSM7, EIF3M, CRYAB, SP4, APOB, VIM, FGB, FGA, SPTA1, SPTB, ARHGAP4, IGH, SERPINA1, AMBP, ALB
